# Latrophilin 2 splice variant babae (UniProt O97806, BMDBP02019)

Organism: Bos taurus
Type: enzyme
General function: Involved in G-protein coupled receptor activity

## Associated metabolites
Sucrose